MNXR163986: long-chain fatty acid adenylase/transferase FadD26

Reaction: O-(S-docosanoylpantetheine-4'-phosphoryl)-L-serine residue (MNXM10779) + diphosphate (MNXM11) + AMP (MNXM728294) = a holo-[(phenol)carboxyphthiodiolenone synthase] (MNXM162570) + ATP (MNXM3) + docosanoate (MNXM7102)
Mass and charge balanced.
Compounds:
- O-(S-docosanoylpantetheine-4'-phosphoryl)-L-serine residue (MNXM10779; chebi:142238), C36H67N3O9PS*2, charge -1, SMILES [*]N[C@@H](COP(=O)([O-])OCC(C)(C)[C@@H](O)C(=O)NCCC(=O)NCCSC(=O)CCCCCCCCCCCCCCCCCCCCC)C([*])=O
- diphosphate (MNXM11; chebi:33019), HO7P2, charge -3, SMILES [H]OP(=O)([O-])OP(=O)([O-])[O-]
- AMP (MNXM728294; chebi:456215), C10H12N5O7P, charge -2, SMILES NC1=NC=NC2=C1N=CN2[C@@H]1O[C@H](COP(=O)([O-])[O-])[C@@H](O)[C@H]1O
- a holo-[(phenol)carboxyphthiodiolenone synthase] (MNXM162570; metacycM:PpsAE-PKS-Protein), C14H25N3O8PS*2, charge -1, SMILES [*]N[C@@H](COP(=O)([O-])OCC(C)(C)[C@@H](O)C(=O)NCCC(=O)NCCS)C([*])=O
- ATP (MNXM3; chebi:30616), C10H12N5O13P3, charge -4, SMILES NC1=NC=NC2=C1N=CN2[C@@H]1O[C@H](COP(=O)([O-])OP(=O)([O-])OP(=O)([O-])[O-])[C@@H](O)[C@H]1O
- docosanoate (MNXM7102; chebi:23858), C22H43O2, charge -1, SMILES CCCCCCCCCCCCCCCCCCCCCC(=O)[O-]
EC numbers: 6.2.1.59 (long-chain fatty acid adenylase/transferase FadD26)

The same reaction in each source database:
- MetaCyc RXN-18545: ATP + behenate + a holo-[(phenol)carboxyphthiodiolenone synthase] => AMP + diphosphate + a behenoyl-[(phenol)carboxyphthiodiolenone synthase]
